References for The Na+-dependent Bicarbonate Transporter (SBT) Family (TC 2.A.83)

Kim, H.J. and J.H. Hong. (2024). Multiple Regulatory Signals and Components in the Modulation of Bicarbonate Transporters. Pharmaceutics 16:.
Price, G.D. and S.M. Howitt. (2014). Topology mapping to characterize cyanobacterial bicarbonate transporters: BicA (SulP/SLC26 family) and SbtA. Mol. Membr. Biol. 31: 177-182.
Price, G.D., M.C. Shelden, and S.M. Howitt. (2011). Membrane topology of the cyanobacterial bicarbonate transporter, SbtA, and identification of potential regulatory loops. Mol. Membr. Biol. 28: 265-275.
Shibata, M., H. Katoh, M. Sonoda, H. Ohkawa, M. Shimoyama, H. Fukuzawa, A. Kaplan, and T. Ogawa. (2002). Genes essential to sodium-dependent bicarbonate transport in cyanobacteria: function and phylogenetic analysis. J. Biol. Chem. 277: 18658-18664.
von Rozycki, T., M.A. Schultzel, and M.H. Saier. (2004). Sequence analyses of cyanobacterial bicarbonate transporters and their homologues. J. Mol. Microbiol. Biotechnol. 7: 102-108.